LINC01273 (Homo sapiens): relations recorded in Comparative Toxicogenomics Database

LINC01273 is affected by methylisothiazolinone [PMID 31629900].